Parageobacillus thermoglucosidasius NCIMB 11955 genome-scale model (BioModels BIOMD0000001084): 00220 - Arginine biosynthesis
Organism: Parageobacillus thermoglucosidasius
16 reactions and 23 genes.

1. L-Asparagine amidohydrolase (ASNN), EC 3.5.1.38, 3.5.5.4, 3.5.1.1
   H2O + L-Asparagine => Ammonium + L-Aspartate  (cytosol)
   Genes: RTMO04284

2. L-Aspartate:2-oxoglutarate aminotransferase (ASPTA), EC 2.6.1.1
   2-Oxoglutarate + L-Aspartate <=> L-Glutamate + Oxaloacetate  (cytosol)
   Genes: RTMO03310 or RTMO04309

3. L-glutamate:NAD+ oxidoreductase (deaminating) (GDH), EC 1.4.1.2, 1.4.1.3
   H2O + L-Glutamate + NAD+ => Ammonium + 2-Oxoglutarate + NADH + H+  (cytosol)
   Genes: RTMO00422 or RTMO02528

4. N2-Acetyl-L-ornithine:2-oxoglutarate aminotransferase (ACOTA), EC 2.6.1.11
   L-Glutamate + N-Acetyl-L-glutamate 5-semialdehyde <=> 2-Oxoglutarate + N-Acetylornithine  (cytosol)
   Genes: RTMO03811

5. N2-Acetyl-L-ornithine amidohydrolase (ACODA), EC 3.5.1.16, 3.5.1.14
   H2O + N-Acetylornithine => Acetate + L-Ornithine  (cytosol)
   Genes: RTMO02488 or RTMO00452

6. Carbamoyl-phosphate:L-ornithine carbamoyltransferase (OCBT), EC 2.1.3.3
   Carbamoyl phosphate + L-Ornithine <=> L-Citrulline + 2 H+ + Orthophosphate  (cytosol)
   Genes: RTMO02594

7. L-Citrulline:L-aspartate ligase (AMP-forming) (ARGSS), EC 6.3.4.5
   ATP + L-Citrulline + L-Aspartate => Pyrophosphate + AMP + H+ + N-(L-Arginino)succinate  (cytosol)
   Genes: RTMO02414

8. 2-(Nomega-L-arginino)succinate arginine-lyase (fumarate-forming) (ARGSL), EC 4.3.2.1
   N-(L-Arginino)succinate <=> Fumarate + L-Arginine  (cytosol)
   Genes: RTMO02415

9. L-Arginine amidinohydrolase (ARGN), EC 3.5.3.1
   H2O + L-Arginine => L-Ornithine + Urea  (cytosol)
   Genes: RTMO03233

10. N2-Acetyl-L-ornithine:L-glutamate N-acetyltransferase (ORNTAC), EC 2.3.1.35
   L-Glutamate + N-Acetylornithine <=> N-Acetyl-L-glutamate + L-Ornithine  (cytosol)
   Genes: RTMO03809

11. ATP:N-acetyl-L-glutamate 5-phosphotransferase (ACGK), EC 2.7.2.8
   ATP + N-Acetyl-L-glutamate + 3 H+ => N-Acetyl-L-glutamate 5-phosphate + ADP  (cytosol)
   Genes: RTMO03810

12. N-acetyl-L-glutamate-5-semialdehyde:NADP+ 5-oxidoreductase (phosphrylating) (AGPR), EC 1.2.1.38
   N-Acetyl-L-glutamate 5-phosphate + NADPH <=> N-Acetyl-L-glutamate 5-semialdehyde + NADP+ + 2 H+ + Orthophosphate  (cytosol)
   Genes: RTMO04648

13. Urea amidohydrolase (UREA), EC 3.5.1.5
   H2O + 2 H+ + Urea => 2 Ammonium + CO2  (cytosol)
   Genes: RTMO01680 or RTMO01679 or RTMO01678

14. L-Glutamate:ammonia ligase (ADP-forming) (GLNS), EC 6.3.1.2
   Ammonium + ATP + L-Glutamate => L-Glutamine + H+ + ADP + Orthophosphate  (cytosol)
   Genes: RTMO04469

15. acetyl-CoA:L-glutamate N-acetyltransferase (ACGS), EC 2.3.1.1
   Acetyl-CoA + L-Glutamate => CoA + N-Acetyl-L-glutamate + H+  (cytosol)
   Genes: RTMO03809

16. carbamoyl-phosphate synthase (ammonia) (CBMKr), EC 6.3.4.16
   Ammonium + CO2 + ATP => Carbamoyl phosphate + H+ + ADP  (cytosol)
   Genes: RTMO04125 or RTMO04126 or RTMO03813 or RTMO03815

Genes: RTMO01680, RTMO01679, RTMO01678, RTMO00422, RTMO02528, RTMO04469, RTMO03809, RTMO03310, RTMO04309, RTMO04284, RTMO03233, RTMO02488, RTMO00452, RTMO02415, RTMO02594, RTMO02414, RTMO03811, RTMO03810, RTMO04648, RTMO04125, RTMO04126, RTMO03813, RTMO03815